# CLK1
Organism: Homo sapiens
Modification: phosphorylation
Protein name: Dual specificity protein kinase CLK1

Substrates and sites (the sources may list a subunit or partner of the modifying enzyme):
1. ABL1: Thr735 [PhosphoSite, SIGNOR; PMID 18794806]; Thr754 [HPRD, PhosphoSite, phosphoELM]
2. PTPN1: Ser50 [HPRD, KEA, PhosphoNetworks, PhosphoSite, SIGNOR, phosphoELM; PMID 11579209, 18691976, 10480872]; Ser242 [HPRD, KEA, PhosphoSite, SIGNOR, dbPTM; PMID 10480872]; Ser243 [HPRD, KEA, PhosphoSite, SIGNOR, dbPTM; PMID 10480872]
3. RBM17: Ser48 [PhosphoSite, SIGNOR; PMID 23519612]; Ser62 [PhosphoSite, SIGNOR; PMID 23519612]; Ser202 [PhosphoSite, SIGNOR; PMID 23519612]; Ser204 [PhosphoSite, SIGNOR; PMID 23519612]; Ser222 [PhosphoSite, RLIMS-P, SIGNOR; PMID 23519612]; Ser266 [PhosphoSite, RLIMS-P, SIGNOR; PMID 23519612]; Ser288 [PhosphoSite, SIGNOR; PMID 23519612]; Ser291 [PhosphoSite, SIGNOR; PMID 23519612]
4. SNRNP70: Ser226 [PhosphoSite]